Superficial siderosis
KEGG disease H01846
Category: Nervous system disease

Superficial siderosis is a rare condition caused by hemosiderin deposits in the central nervous system (CNS). Classical type of superficial siderosis primarily affects the infratentorial regions and spinal cord, and typically presents with slowly progressive sensorineural hearing impairment, cerebellar ataxia, and myelopathy. Hemosiderin deposition results from chronic intermittent or continuous minor bleeding into the subarachnoid space. The bleeding is caused by various pathologies, including tumors, meningocele and pseudomeningocele, vascular malformations, and trauma. But only less than 50% of cases have a definite bleeding source identified. A second type of brain siderosis restricted to the part of the cerebral hemispheres, has been identified and referred to as cortical superficial siderosis (CSS). CSS has a different range of potential causes and clinical presentation to classical type, but in older individuals is emerging as a key feature of cerebral amyloid angiopathy.

Classification
Human diseases in ICD-11 classification > 08 Diseases of the nervous system > Other disorders of the nervous system > 8E42  Superficial siderosis of the nervous system

Comment
See also H01185 Cerebral amyloid angiopathy.

Cross-references
ICD-11: 8E42
MeSH: D006486

References
Tosaka M et al. Superficial siderosis of the central nervous system caused by hemorrhagic intraventricular craniopharyngioma: case report and literature review. Neurol Med Chir (Tokyo) 55:89-94 (2015) doi:10.2176/nmc.cr.2012-0362
Levy M et al. Superficial siderosis: a case report and review of the literature. Nat Clin Pract Neurol 3:54-8; quiz 59 (2007) doi:10.1038/ncpneuro0356
Charidimou A et al. Cortical superficial siderosis: detection and clinical significance in cerebral amyloid angiopathy and related conditions. Brain 138:2126-39 (2015) doi:10.1093/brain/awv162
